S-adenosylmethioninamine biosynthesis in Drosophila melanogaster (Fruit fly)

Class: Amine and polyamine biosynthesis

Sub-pathway: S-adenosylmethioninamine from S-adenosyl-L-methionine
Step 1 of 1: S-adenosylmethionine decarboxylase proenzyme, gene SamDC, UniProt P91931, EC 4.1.1.50
  S-adenosyl-L-methionine + H(+) = S-adenosyl 3-(methylsulfanyl)propylamine + CO2 [RHEA:15981]
  Cofactors: pyruvate
